Phosphatidylethanolamine biosynthesis in Photobacterium profundum (strain SS9)

Class: Phospholipid metabolism

Sub-pathway: phosphatidylethanolamine from CDP-diacylglycerol
Step 2 of 2: Phosphatidylserine decarboxylase proenzyme, gene psd (PBPRA3372), UniProt Q6LM21, EC 4.1.1.65
  a 1,2-diacyl-sn-glycero-3-phospho-L-serine + H(+) = a 1,2-diacyl-sn-glycero-3-phosphoethanolamine + CO2 [RHEA:20828]
  Cofactors: pyruvate
  Location: Cell membrane; Peripheral membrane protein
  Function: Catalyzes the formation of phosphatidylethanolamine (PtdEtn) from phosphatidylserine (PtdSer).
  Evidence for the pathway: by sequence model
